Abca3 (MGI:MGI:1351617)
Organism: Mus musculus
Type: Gene Ontology causal activity model

Annotated activities:
- Abca3 acts causally upstream of or within transport [sequence orthology: GO_REF:0000008]
Other statements:
- Abca3 (located in alveolar lamellar body membrane (part of pulmonary alveolar type 2 cell; part of lung alveolus)) [direct assay: PMID 14982840]
- Abca3 (located in alveolar lamellar body) [sequence orthology: GO_REF:0000008]
- Abca3 (located in plasma membrane) [sequence orthology: GO_REF:0000008]